L-tryptophan degradation via kynurenine pathway in Polaromonas sp. (strain JS666 / ATCC BAA-500)

Class: Amino-acid degradation

Sub-pathway: L-kynurenine from L-tryptophan
Step 1 of 2: Tryptophan 2,3-dioxygenase, gene kynA (Bpro_3590), UniProt Q126P7, EC 1.13.11.11
  L-tryptophan + O2 = N-formyl-L-kynurenine [RHEA:24536]
  Cofactors: heme
  Evidence for the pathway: by sequence model
Step 2 of 2: Kynurenine formamidase, gene kynB (Bpro_3588), UniProt Q126P9, EC 3.5.1.9
  N-formyl-L-kynurenine + H2O = L-kynurenine + formate + H(+) [RHEA:13009]
  Cofactors: Zn(2+)
  Evidence for the pathway: by sequence model
